A pathway in Homo sapiens.

Interactions:
- vesicle -- 2xHLA-DRA:SARS-CoV-2 Spike:HLA-DRB1 (HLA-DRB3):HLA-DRB1 complex (PMID 32155444, 32726801)
- IL23A:IL12B complex binds IFNAR1:IFNAR2 complex
- IL23A:IL12B complex binds IL23R:IL12RB1:TYK2:JAK2 complex
- IFNAR1:IFNAR2 complex leads to STAT4 (PMID 22066971)
- STAT4 -- 2xSTAT4 complex
- 2xSTAT4 complex leads to 2xSTAT4 complex
- 2xSTAT4 complex -> (MYD88, IFNG, TNF, IL18R1, IL12RB2) (transcription/translation) (PMID 19710469)
- IL23R:IL12RB1:TYK2:JAK2 complex leads to STAT4 (PMID 15546391)
- IL12A binds TYK2:JAK2:IL12RB2:IL12RB1 complex
- TYK2:JAK2:IL12RB2:IL12RB1 complex leads to STAT4 (PMID 15546391)
- SARS-CoV-2 Spike binds TRA:TRB:2xCD247:2xCD3E:CD3D:CD3G complex
- TRA:TRB:2xCD247:2xCD3E:CD3D:CD3G complex leads to ZAP70 (PMID 29237129)
- ZAP70 leads to LAT (PMID 29237129, 29915297, 31611699)
- CD86 binds CD28 (PMID 9784967, 1847722)
- CD28 leads to PIK3R1:PIK3CD complex (PMID 8146197, 15778376)
- CD80 binds CD28 (PMID 9784967, 1847722)
- CTLA4 inhibits CD28 (PMID 7543139, 8676075, 12876557)
- PTPRC inhibits LCK (PMID 17719247, 9973453, 9429890)
- LCK leads to ZAP70 (PMID 29237129, 26473606, 23530057, 9489702, 1423621)
- PIK3CD leads to PIP2 (PMID 17015696)
- PIP2 catalyses PIP3 (inhibited by PTEN; PMID 17015696, 18991293)
- PIP3 leads to PDPK1 (PMID 17015696)
- PDPK1 leads to AKT1 (PMID 17015696)
- AKT1 inhibits GSK3B (PMID 28712664)
- AKT1 inhibits TSC2:TSC1 complex (PMID 19143635, 12172553)
- AKT1 inhibits FOXO3 (PMID 28851713)
- GSK3B inhibits CCND1
- GSK3B inhibits NFATC1 (PMID 25435019)
- NFATC1 is converted to NFATC1 [nucleus]
- NFATC1 [nucleus] -> (NFAT2 (NFATC1), IFNG, IL4, IL17A, IL12B, IL12A, IL2) (transcription/translation) (PMID 29568499, 11520798)
- PLCG1 leads to PIP2 (PMID 18515054, 19375514, 11395409)
- PIP2 catalyses IP3 [endoplasmatic reticulum] (PMID 18515054, 19375514, 11395409)
- PIP2 catalyses DAG (PMID 18515054, 19375514, 11395409)
- IP3 [endoplasmatic reticulum] binds ITPR1 [endoplasmatic reticulum] (PMID 18515054, 19375514)
- DAG leads to RASGRP1
- DAG leads to PRKCQ (PMID 18515054, 19375514)
- RASGRP1 leads to HRAS (PMID 11406366)
- HRAS leads to RAF1 (PMID 11406366)
- RAF1 leads to MAP2K1:MAP2K2 complex (PMID 11406366)
- MAP2K1:MAP2K2 complex leads to MAPK3:MAPK1 complex (PMID 11406366)
- MAPK3:MAPK1 complex leads to JUN:FOS complex (PMID 11406366)
- JUN:FOS complex is converted to JUN:FOS complex
- JUN:FOS complex -> (CDKN2A, CCND1, TP53, CDKN1A, IRF2BPL) (transcription/translation) (PMID 11402335)
- PRKCQ leads to CARD11:BCL10:MALT1 complex (PMID 11861617)
- CARD11:BCL10:MALT1 complex leads to CHUK:IKBKB:IKBKG complex (PMID 11861617)
- CHUK:IKBKB:IKBKG complex inhibits NFKBIA (PMID 11861617)
- SOS1 leads to RASGRP1 (PMID 11406366)
- mTOR:DEPTOR:MLST8:RICTOR complex leads to AKT1 (PMID 31996678)
- Ca2+ [endoplasmatic reticulum] -- Ca2+ (catalysed by ITPR1 [endoplasmatic reticulum]; PMID 18515054, 19375514, 23922331, 16208375)
- Ca2+ leads to PRKCQ (PMID 18515054, 19375514)
- Ca2+ leads to PPP33C (PPP3CC) (PMID 18515054, 19375514, 29517999, 11861617)
- PPP33C (PPP3CC) leads to NFATC1 (PMID 18515054, 19375514, 29517999)
- TSC2 inhibits RHEB (PMID 19143635, 12172553)
- RHEB leads to mTOR:MLST8:Deptor:Raptor (RPTOR) complex (PMID 19143635, 12172553)
- NFKB1:NFKBIA:RELA complex is converted to NFKB1:RELA complex
- NFKB1:RELA complex -> (IL2, CCL19, CCL28, IL12B, IL12A, TLA (LTA), TNF, IFNG, IL23A, IFNB1, BAX, BCL2L1) (transcription/translation) (PMID 23405894, 29158945, 17182562, 15246961, 11704864)

Also drawn, without a connecting line: ICOS

Genes and proteins (92): HLA-DRA, S, HLA-DRB3, HLA-DRB1, TRA, TRB, CD247, CD3E, CD3D, CD3G, LAT, CD80, CD4, LCK, ZAP70, CD28, PIK3R1, PDPK1, AKT1, MTOR, GSK3B, TSC2, NFATC1, PLCG1, PPP3CC, GRB2, SOS1, RASGRP1, HRAS, RAF1, MAP2K1, MAPK3, ITPR1, PRKCQ, NFKB1, RHEB, TSC1, ICOS, CARD11, BCL10, MALT1, CHUK, IKBKB, IKBKG, NFKBIA, PTPRC, FYN, RELA, JUN, FOS, FOXO3, CTLA4, TYK2, JAK2, IL12RB2, STAT4, IL23R, IFNAR1, IL12A, IL23A, IL12B, IL12RB1, IFNAR2, CCND1, IL2, CDKN2A, TP53, CDKN1A, IRF2BPL, MYD88, IFNG, TNF, IL18R1, LCP2, GRAP2, PIK3CD, PTEN, IL4, IL17A, CCL19, CCL28, LTA, IFNB1, MLST8, DEPTOR, RPTOR, CD86, BAX, BCL2L1, RICTOR, MAP2K2, MAPK1

Metabolites: Ca2+ (CHEBI:29108), PIP2 (ChEBI 145877), IP3 (ChEBI 139109), DAG (ChEBI 84974), PIP3 (ChEBI 84238)

Pathway name: T-cell activation SARS-CoV-2
Organism: Homo sapiens. WikiPathways WP5098.
Classified as: naive T cell; COVID-19; T cell; professional antigen presenting cell

T-cell activation after SARS-CoV-2 infection, based on knowledge until 2022.

Diagram labels: Spike protein; Antigen presenting cell (APC); Naive T cell; Endoplasmatic reticulum; Cell cycle control; Lysosome; Proliferation Cell growth Glucose metabolism; Nucleus
References:
- Yan Q et al. (2013) Structural basis for activation of ZAP-70 by phosphorylation of the SH2-kinase linker. Mol Cell Biol. PMID 23530057
- Okkenhaug K et al. (2006) The p110delta isoform of phosphoinositide 3-kinase controls clonal expansion and differentiation of Th cells. J Immunol. PMID 17015696
- Liu T et al. (2017) NF-κB signaling in inflammation. Signal Transduct Target Ther. PMID 29158945
- Oh-hora M et al. (2009) The calcium/NFAT pathway: role in development and function of regulatory T cells. Microbes Infect. PMID 19375514
- Rincón M (2001) MAP-kinase signaling pathways in T cells. Curr Opin Immunol. PMID 11406366
- Walls AC et al. (2020) Structure, Function, and Antigenicity of the SARS-CoV-2 Spike Glycoprotein. Cell. PMID 32155444
- Huang J et al. (2009) A complex interplay between Akt, TSC2 and the two mTOR complexes. Biochem Soc Trans. PMID 19143635
- Oh-hora M et al. (2008) Calcium signaling in lymphocytes. Curr Opin Immunol. PMID 18515054
- Shaulian E et al. (2001) AP-1 in cell proliferation and survival. Oncogene. PMID 11402335
- Rhee SG (2001) Regulation of phosphoinositide-specific phospholipaseC. Annu Rev Biochem. PMID 11395409
- Linsley PS et al. (1991) Binding of the B cell activation antigen B7 to CD28 costimulates T cell proliferation and interleukin 2 mRNA accumulation. J Exp Med. PMID 1847722
- Cao J et al. (2018) SCP4 Promotes Gluconeogenesis Through FoxO1/3a Dephosphorylation. Diabetes. PMID 28851713
- Shenyuan L. Zhang et al. (2005) STIM1 is a Ca2+ sensor that activates CRAC channels and migrates from the Ca2+ store to the plasma membrane Nature. PMID 16208375
- McNeill L et al. (2007) The differential regulation of Lck kinase phosphorylation sites by CD45 is critical for T cell receptor signaling responses. Immunity. PMID 17719247
- Xue L et al. (2008) The role of the PI3K-AKT kinase pathway in T-cell development beyond the beta checkpoint. Eur J Immunol. PMID 18991293
- Inoki K et al. (2002) TSC2 is phosphorylated and inhibited by Akt and suppresses mTOR signalling. Nat Cell Biol. PMID 12172553
- Altin JG et al. (1997) The role of CD45 and CD45-associated molecules in T cell activation. Immunol Cell Biol. PMID 9429890
- Fabre S et al. (2005) Stable activation of phosphatidylinositol 3-kinase in the T cell immunological synapse stimulates Akt signaling to FoxO1 nuclear exclusion and cell growth control. J Immunol. PMID 15778376
- Prasad KV et al. (1994) T-cell antigen CD28 interacts with the lipid kinase phosphatidylinositol 3-kinase by a cytoplasmic Tyr(P)-Met-Xaa-Met motif. Proc Natl Acad Sci U S A. PMID 8146197
- Watford WT et al. (2004) Signaling by IL-12 and IL-23 and the immunoregulatory roles of STAT4. Immunol Rev. PMID 15546391
- Beurel E et al. (2015) Glycogen synthase kinase-3 (GSK3): regulation, actions, and diseases. Pharmacol Ther. PMID 25435019
- Rudd CE et al. (2003) Unifying concepts in CD28, ICOS and CTLA4 co-receptor signalling. Nat Rev Immunol. PMID 12876557
- Kiani A et al. (2001) Regulation of interferon-gamma gene expression by nuclear factor of activated T cells. Blood. PMID 11520798
- Catz SD et al. (2001) Transcriptional regulation of bcl-2 by nuclear factor kappa B and its significance in prostate cancer. Oncogene. PMID 11704864
- weiguo Zhang et al. (1998) LAT: The ZAP-70 Tyrosine Kinase Substrate that Links T Cell Receptor to Cellular Activation Cell. PMID 9489702
- Pietilä TE et al. (2007) Multiple NF-kappaB and IFN regulatory factor family transcription factors regulate CCL19 gene expression in human monocyte-derived dendritic cells. J Immunol. PMID 17182562
- C. Martinez Calejman et al. (2020) mTORC2-AKT signaling to ATP-citrate lyase drives brown adipogenesis and de novo lipogenesis Nature. PMID 31996678
- Hesterberg RS et al. (2018) Role of Polyamines in Immune Cell Functions. Med Sci (Basel). PMID 29517999
- Huber RG et al. (2015) The Structural Basis for Activation and Inhibition of ZAP-70 Kinase Domain. PLoS Comput Biol. PMID 26473606
- Lo WL et al. (2018) Lck promotes Zap70-dependent LAT phosphorylation by bridging Zap70 to LAT. Nat Immunol. PMID 29915297
- Andrew C Chan et al. (1992) ZAP-70: A 70 kd protein-tyrosine kinase that associates with the TCR ζ chain Cell. PMID 1423621
- Good SR et al. (2009) Temporal induction pattern of STAT4 target genes defines potential for Th1 lineage-specific programming. J Immunol. PMID 19710469
- Vaeth M et al. (2018) NFAT control of immune function: New Frontiers for an Abiding Trooper. F1000Res. PMID 29568499
- Ogawa H et al. (2004) Regulated production of the chemokine CCL28 in human colon epithelium. Am J Physiol Gastrointest Liver Physiol. PMID 15246961
- Walunas TL et al. (1996) CTLA-4 ligation blocks CD28-dependent T cell activation. J Exp Med. PMID 8676075
- Rodriguez Gama A et al. (2022) A nucleation barrier spring-loads the CBM signalosome for binary activation. Elife. PMID 35727133
- Isakov N et al. (2002) Protein kinase C(theta) in T cell activation. Annu Rev Immunol. PMID 11861617
- Weidinger C et al. (2013) STIM1 and STIM2-mediated Ca(2+) influx regulates antitumour immunity by CD8(+) T cells. EMBO Mol Med. PMID 23922331
- D'Oro U et al. (1999) Cutting edge: the CD45 tyrosine phosphatase is an inhibitor of Lck activity in thymocytes. J Immunol. PMID 9973453
- Au-Yeung BB et al. (2018) ZAP-70 in Signaling, Biology, and Disease. Annu Rev Immunol. PMID 29237129
- Lo WL et al. (2019) Slow phosphorylation of a tyrosine residue in LAT optimizes T cell ligand discrimination. Nat Immunol. PMID 31611699
- Rönnblom L (2011) The type I interferon system in the etiopathogenesis of autoimmune diseases. Ups J Med Sci. PMID 22066971
- Braun J et al. (2020) SARS-CoV-2-reactive T cells in healthy donors and patients with COVID-19. Nature. PMID 32726801
- Hermida MA et al. (2017) GSK3 and its interactions with the PI3K/AKT/mTOR signalling network. Adv Biol Regul. PMID 28712664
- Krummel MF et al. (1995) CD28 and CTLA-4 have opposing effects on the response of T cells to stimulation. J Exp Med. PMID 7543139
- Greenfield EA et al. (1998) CD28/B7 costimulation: a review. Crit Rev Immunol. PMID 9784967
- Oh H et al. (2013) NF-κB: roles and regulation in different CD4(+) T-cell subsets. Immunol Rev. PMID 23405894